Olfr320 (MGI:MGI:3030155)
GO-CAM causal activity model. Organism: Mus musculus.

Annotated activities:
- Or2ak7 acts causally upstream of or within G protein-coupled receptor signaling pathway [PMID 14611657]
- Or2ak7 acts causally upstream of or within sensory perception of smell [PMID 14611657]
- Or2ak7 has olfactory receptor activity [PMID 14611657]
Other statements:
- Or2ak7 (located in membrane) [PMID 14611657]